OR10K2 (olfactory receptor, family 10, subfamily K, member 2)
Signalling relations curated in SPIKE. Organism: Homo sapiens.

- Member of: Olfactory receptors-F10 (family)